Reaction: an (aminoalkyl)phosphonate (MNXM148900) [side 1] + H(+) (MNXM1) [side 1] + ADP (MNXM40333) [side 1] + phosphate (MNXM9) [side 1] = an (aminoalkyl)phosphonate (MNXM148900) [side 2] + ATP (MNXM3) [side 1] + H2O (WATER) [side 1]
Mass and charge balanced. Transport between compartments.
Compounds:
- an (aminoalkyl)phosphonate (MNXM148900; metacycM:Aminoalkylphosphonates)
- H(+) (MNXM1; mnx:PROTON), H, charge 1, SMILES [H+]
- ADP (MNXM40333; chebi:456216), C10H12N5O10P2, charge -3, SMILES NC1=NC=NC2=C1N=CN2[C@@H]1O[C@H](COP(=O)([O-])OP(=O)([O-])[O-])[C@@H](O)[C@H]1O
- phosphate (MNXM9; chebi:43474), HO4P, charge -2, SMILES [H]OP(=O)([O-])[O-]
- ATP (MNXM3; chebi:30616), C10H12N5O13P3, charge -4, SMILES NC1=NC=NC2=C1N=CN2[C@@H]1O[C@H](COP(=O)([O-])OP(=O)([O-])OP(=O)([O-])[O-])[C@@H](O)[C@H]1O
- H2O (WATER; mnx:WATER), H2O, charge 0, SMILES [H]O[H]

The same reaction in each source database:
- MetaCyc: ATP [inside] + an (aminoalkyl)phosphonate [outside] + H2O [inside] => ADP [inside] + an (aminoalkyl)phosphonate [inside] + phosphate [inside] + H+ [inside]

Names: ABC-type phosphonate transporter
EC numbers: 7.3.2.2 (ABC-type phosphonate transporter)
Source identifiers: MetaCyc TRANS-RXN-238
MetaNetX MNXR123949
